Calpain-10 (gene CAPN10, UniProt Q9HC96, HMDBP07539, locus 2q37.3); also called CANP 10, Calcium-activated neutral proteinase 10

Organism: Homo sapiens
EC: 3.4.22.-
Location: Cytoplasmic
General function: Involved in calcium-dependent cysteine-type endopeptidase activity
Specific function: Calcium-regulated non-lysosomal thiol-protease which catalyze limited proteolysis of substrates involved in cytoskeletal remodeling and signal transduction
Domains: Calpain_III (PF01067), Peptidase_C2 (PF00648)

Associated metabolites
Calcium

Gene Ontology
Component: cell part; intracellular
Function: peptidase activity; calcium-dependent cysteine-type endopeptidase activity; peptidase activity, acting on l-amino acid peptides; endopeptidase activity; cysteine-type endopeptidase activity; catalytic activity; hydrolase activity
Process: macromolecule metabolic process; metabolic process; proteolysis; protein metabolic process

References
PMID 14702039, PMID 15815621, PMID 15489334, PMID 11347906, PMID 16959974, PMID 14759258, PMID 11017071, PMID 16721485